# IRF1 (interferon regulatory factor 1)

Organism: Homo sapiens
Source: CollecTRI2
Regulator class: DNA-binding transcription factor
Content: signed links from curated resources and from text mining of abstracts (ExTRI2); counts in brackets are statements of an increase or a decrease

Activated targets (229):
- ACAN: ExTRI2; PMID 36933274
- CH25H: ExTRI2 (2 up, 0 down); PMID 24719409
- YAP1 (Yes1 associated transcriptional regulator): ExTRI2 (3 up, 0 down); PMID 30389502, 31351048, 33487223
- SERPINB9 (serpin family B member 9): ExTRI2; PMID 35127252
- C1R: ExTRI2, GEREDB (3 up, 0 down); PMID 17159910
- OPTN: ExTRI2 (6 up, 0 down); PMID 23811275, 29324236
- GPT: GEREDB; PMID 19628072
- CD80: ExTRI2 (3 up, 0 down); PMID 19433065
- IFIT3: ExTRI2, TRRUST, GEREDB, DoRothEA_A (9 up, 0 down); PMID 21056555, 19351818, 20137113, 34418997
- LGALS9: ExTRI2; PMID 36531216
- IL15RA: ExTRI2 (3 up, 0 down); PMID 25964490, 29112686, 23787026
- CD200: ExTRI2, NTNU Curated (2 up, 0 down); PMID 19386363
- TRIM63: ExTRI2; PMID 11147573, 24560681, 10395927
- ISG20: ExTRI2 (3 up, 0 down); PMID 15064705, 10871365, 37058744
- GSTO1: ExTRI2 (3 up, 0 down); PMID 20435892
- IFI35: ExTRI2 (8 up, 0 down); PMID 34082779, 23226549, 33907823
- IFITM1 (interferon induced transmembrane protein 1): ExTRI2 (2 up, 0 down); PMID 33907823, 31910882
- CIITA (class II major histocompatibility complex transactivator): ExTRI2, TRRUST, NTNU Curated, DoRothEA_A (24 up, 1 down); PMID 10557076, 11464288, 10202014, 9916712, 12493643, 11675374, 33619341, 17346795 and 18 more
- TP53: ExTRI2, TRRUST, DoRothEA_A (4 up, 1 down); PMID 19003964, 10208842, 7579440, 17550137, 9472983, 15509808
- IFIH1: ExTRI2 (3 up, 0 down); PMID 36380629, 36445328, 37818799
- TET1 (tet methylcytosine dioxygenase 1): ExTRI2; PMID 35183246
- CCL2: ExTRI2, CytReg (4 up, 3 down); PMID 21760952, 38194130, 19756487, 26674566, 25501823, 18923432, 12947309, 36127734
- STAT1: ExTRI2, HTRI (10 up, 1 down); PMID 11909852, 36462334, 27328944, 26460486, 9333018, 29893425, 23837526, 32964498 and 2 more
- HLA-F: ExTRI2; PMID 11137213
- TMEM132A: ExTRI2 (2 up, 0 down); PMID 10557076, 11795279
- NT5C3A: ExTRI2; PMID 29463777
- CDKN1B: ExTRI2 (2 up, 0 down); PMID 10694472, 15710386
- SOCS1: ExTRI2, TRRUST, SIGNOR, GEREDB, DoRothEA_A (10 up, 1 down); PMID 20644166, 19482358, 10820262, 37605534, 19181703
- CD38: ExTRI2 (4 up, 1 down); PMID 17947510, 19805480, 21740303, 10505750, 32617521, 34301753
- COL2A1: ExTRI2; PMID 36933274
- TNFRSF8: ExTRI2; PMID 26674566
- CLEC7A: ExTRI2; PMID 31301160
- IFNGR1: GEREDB; PMID 17030574
- CDKN1A: ExTRI2, TRRUST, NTNU Curated (25 up, 1 down); PMID 12531694, 12420214, 15509808, 8752276, 15205326, 10321737, 28905415, 15705876 and 15 more
- BBC3: ExTRI2, NTNU Curated (10 up, 2 down); PMID 19851330, 32517688, 22021910, 21817116, 20075864, 25497010
- EGFR: ExTRI2, GEREDB, NTNU Curated (2 up, 0 down); PMID 9708917
- TRAF3IP2 (TRAF3 interacting protein 2): ExTRI2 (3 up, 0 down); PMID 12759449
- ZBP1: ExTRI2 (3 up, 0 down); PMID 29321274, 37557956, 37167865
- CASP3: ExTRI2 (2 up, 0 down); PMID 34309645, 16467399, 14656743
- DCTN6: ExTRI2 (2 up, 0 down); PMID 16462767, 10694472
- PSMB10: ExTRI2, TRRUST (3 up, 0 down); PMID 18694960, 10575004
- CXCL9: ExTRI2 (5 up, 3 down); PMID 37605534, 36284313, 15381199, 17255201, 17274000
- PRPF40A (pre-mRNA processing factor 40A): ExTRI2; PMID 9794404
- PLAAT3 (phospholipase A and acyltransferase 3): GEREDB; PMID 11973642
- CCL5: ExTRI2, TRRUST, CytReg, DoRothEA_A (34 up, 0 down); PMID 10385645, 11413310, 12388374, 16707500, 10926836, 15860458, 27994596, 31235522 and 12 more
- MTOR: ExTRI2 (2 up, 0 down); PMID 22105605
- NCF2: ExTRI2, TRRUST (5 up, 0 down); PMID 10570299, 11483597
- LYZ: ExTRI2, GEREDB (2 up, 0 down); PMID 11716756
- CX3CL1: ExTRI2 (2 up, 0 down); PMID 36112065, 25897650
- TGFBR1 (transforming growth factor beta receptor 1): ExTRI2; PMID 36974747
- TRIM22: ExTRI2, TRRUST, GEREDB, NTNU Curated (18 up, 0 down); PMID 21683060, 23670564, 23729439, 20631312, 23659673
- IL18: ExTRI2, CytReg, GEREDB (7 up, 0 down); PMID 10975835, 11180100, 19429811, 11854220, 21834067, 10903798, 31871426
- GBP2: ExTRI2 (6 up, 1 down); PMID 19003964, 17293456, 10446388, 7823961, 34418997, 32796022, 25347735
- IFIT2: ExTRI2; PMID 31292489, 34418997
- TNFRSF6B: ExTRI2; PMID 31911850
- HLA-C: ExTRI2; PMID 18511806, 37979488
- IRF7: ExTRI2; PMID 26460486
- PDCD1LG2: ExTRI2; PMID 24532425, 28494868
- ATR: ExTRI2; PMID 36306362
- PMAIP1: ExTRI2, NTNU Curated (2 up, 0 down); PMID 21816905, 16832344
- ITGAM: ExTRI2 (2 up, 0 down); PMID 32617521, 21740303
- TMED2: ExTRI2; PMID 26506037
- HILPDA: ExTRI2; PMID 36933274
- BRIP1: ExTRI2 (2 up, 0 down); PMID 19129219
- XAF1: ExTRI2, NTNU Curated (12 up, 0 down); PMID 16530516, 19056926, 35972291, 30042418, 24743731, 35274103
- EDN1: ExTRI2 (4 up, 0 down); PMID 14500749
- BECN1: ExTRI2 (2 up, 1 down); PMID 30016764, 25576084, 34766137
- GAST: ExTRI2; PMID 12493643
- ERAP2: ExTRI2, TRRUST (2 up, 0 down); PMID 15691326
- RAB27A: ExTRI2 (3 up, 0 down); PMID 32641688, 29059701
- NOD1: ExTRI2, GEREDB (3 up, 0 down); PMID 12813035
- AIM2: ExTRI2; PMID 37557956
- LDLR: ExTRI2; PMID 17675302
- IFNA1: ExTRI2, TRRUST, CytReg, DoRothEA_A (27 up, 1 down); PMID 12077266, 7606736, 11473119, 17785777, 27012395, 2911367, 1279237, 35933044 and 13 more
- AFAP1: ExTRI2; PMID 37094077
- NMI: ExTRI2 (3 up, 0 down); PMID 28913576
- TYROBP: ExTRI2; PMID 31301160
- TAPBP: ExTRI2, TRRUST, NTNU Curated (3 up, 1 down); PMID 18694960, 12095710, 12942211
- ERBB2: ExTRI2; PMID 26016809
- LTB: ExTRI2; PMID 15240709
- TNF: ExTRI2, CytReg (17 up, 1 down); PMID 26206900, 24012417, 18802049, 30701020, 25501823, 25482561, 16410367, 33394172 and 6 more
- STAT2: ExTRI2; PMID 21056555, 20137113
- IFNA4: ExTRI2, CytReg, GEREDB (9 up, 0 down); PMID 17785777, 9786932, 9446577, 9707562, 1614874, 8226947, 8524823
- MICA: ExTRI2 (2 up, 0 down); PMID 36765808
- IFNK: ExTRI2; PMID 27322144
- TAP2: ExTRI2, TRRUST, DoRothEA_A; PMID 18694960, 11238639
- CD47 (CD47 molecule): ExTRI2 (3 up, 0 down); PMID 35663227, 34171557
- IFNA13: TRRUST, CytReg (2 up, 0 down); PMID 12077266
- IL12A: ExTRI2, TRRUST, CytReg, GEREDB, DoRothEA_A (23 up, 1 down); PMID 16622221, 15489234, 22904313, 19164128, 16219795, 15871905, 14568984, 16824573 and 4 more
- PIAS1: ExTRI2 (5 up, 0 down); PMID 7823961
- CXCL3: ExTRI2; PMID 37781526, 11854220
- B2M: ExTRI2; PMID 12480693
- CXCR3: ExTRI2; PMID 33689775
- CASP4 (caspase 4): ExTRI2 (4 up, 0 down); PMID 37316538, 31353801, 31379068, 38106412
- CFTR: ExTRI2 (2 up, 0 down); PMID 23689137, 19794146
- IL33: ExTRI2 (2 up, 0 down); PMID 28258201, 31659258
- CSF2: ExTRI2; PMID 25501823
- HLA-A: ExTRI2, TRRUST, DoRothEA_A (5 up, 0 down); PMID 19428110
- RIGI: ExTRI2, TRRUST, DoRothEA_A (11 up, 0 down); PMID 22391244, 17516545, 35972291, 21979142, 29019275, 21811588, 37818799, 36445328 and 2 more
- RIPK1: ExTRI2; PMID 37557956
- MMP13: ExTRI2 (4 up, 1 down); PMID 24975507, 24657155, 25450366, 25044117, 25172660, 36933274
- MLKL: ExTRI2; PMID 30644439, 30521981
- TRIM14: ExTRI2 (2 up, 0 down); PMID 31150153
- TLR3: ExTRI2, GEREDB, NTNU Curated (11 up, 0 down); PMID 12672806, 21220691, 28970238, 27940139, 31156620, 17059692, 25960866, 28318762
- NOS2: ExTRI2, GEREDB, NTNU Curated (110 up, 5 down); PMID 19628072, 19281374, 9244230, 34658101, 10477397, 9305901, 12429737, 11694524 and 87 more
- EIF2AK2: ExTRI2, TRRUST, GEREDB, DoRothEA_A (12 up, 1 down); PMID 8622878, 7543195, 9333018, 21389130, 11694524, 19606498, 9029159
- TYR: ExTRI2; PMID 33042273
- IL12RB2: ExTRI2 (2 up, 0 down); PMID 11034406
- IL9: ExTRI2 (4 up, 4 down); PMID 18319062, 28497800, 24973819, 12807488, 14568984
- TWF1: ExTRI2; PMID 1614874
- ADAM8: ExTRI2 (2 up, 0 down); PMID 11050116
- TAP1: ExTRI2, TRRUST, NTNU Curated, DoRothEA_A (9 up, 0 down); PMID 18694960, 9632673, 14735146, 8885869, 9285409, 11888675, 15778351
- IDO1: ExTRI2, NTNU Curated (16 up, 0 down); PMID 9731757, 25792183, 27994058, 27923823, 35127252, 8027591, 19112904, 35120895 and 8 more
- CASP8: ExTRI2, HTRI, NTNU Curated (17 up, 0 down); PMID 17036321, 23255602, 22427665, 14993214, 11948413, 21389130, 20457620
- IFNA6: ExTRI2, CytReg (2 up, 0 down); PMID 9786932, 8226947
- ABCC2: ExTRI2; PMID 32201199
- HLA-DRA: ExTRI2; PMID 11675374
- CXCL10: ExTRI2, TRRUST, CytReg, DoRothEA_A (41 up, 7 down); PMID 19342664, 17167270, 16253303, 27551049, 19929594, 12947309, 24130180, 31235522 and 19 more
- THBS1 (thrombospondin 1): ExTRI2 (2 up, 0 down); PMID 27281481
- HMGB1: ExTRI2 (7 up, 0 down); PMID 37781526, 30016764, 23489802
- MIR342: ExTRI2; PMID 19151778
- ATP6V0A4: ExTRI2 (2 up, 0 down); PMID 1614874
- CCR5: ExTRI2 (2 up, 0 down); PMID 18511806, 15381199
- CXCL8: ExTRI2, CytReg (10 up, 0 down); PMID 15057743, 18723827, 25887375, 25501823, 31226272, 12561382, 21979142, 18198374 and 1 more
- BCAP31: ExTRI2; PMID 17227910
- ENTPD1 (ectonucleoside triphosphate diphosphohydrolase 1): ExTRI2; PMID 36245000
- IL15: ExTRI2, CytReg, DoRothEA_A (9 up, 0 down); PMID 10906187, 34893528, 25964490, 17050603, 9500799, 9490414, 11034406, 12960317 and 1 more
- IL12B: ExTRI2, TRRUST, CytReg, NTNU Curated, DoRothEA_A (14 up, 12 down); PMID 10657616, 10861061, 24012417, 12517966, 12417340, 17924060, 17635610, 17050603 and 10 more
- NLRC5: ExTRI2; PMID 35311551
- POU5F1: ExTRI2; PMID 31615841
- MSR1: ExTRI2; PMID 31367250
- FAS: ExTRI2; PMID 12728261
- IFNA2: ExTRI2, CytReg (4 up, 0 down); PMID 11473119, 8226947, 10200596
- PTPN6: ExTRI2; PMID 18331586
- PSMB9: ExTRI2, TRRUST, NTNU Curated, DoRothEA_A (17 up, 0 down); PMID 18694960, 10764778, 10921891, 16703666, 9632673, 14735146, 8885869, 9285409 and 1 more
- NLRP12 (NLR family pyrin domain containing 12): ExTRI2 (2 up, 0 down); PMID 37267949, 37557956
- CD274: ExTRI2, NTNU Curated (62 up, 5 down); PMID 16413538, 32377817, 35820543, 36929753, 31379842, 32700091, 34069326, 30185888 and 45 more
- HOTAIR: ExTRI2, NTNU Curated (2 up, 3 down); PMID 24999034, 27388461, 28615347
- CXCL11: ExTRI2, CytReg (5 up, 1 down); PMID 17202361, 17255201, 17274000
- ISG15: ExTRI2 (3 up, 1 down); PMID 1614874, 10438822, 36445328, 35127252, 8524823
- TNFSF10: ExTRI2, TRRUST, CytReg, NTNU Curated, DoRothEA_A (11 up, 5 down); PMID 21858676, 15241475, 17617740, 16172134, 19404407
- TREM2: ExTRI2; PMID 31301160
- SCGB1A1 (secretoglobin family 1A member 1): ExTRI2; PMID 12388333
- CCL3: ExTRI2 (2 up, 0 down); PMID 27994596, 15381199, 11854220
- IL21: ExTRI2; PMID 24973819
- ACOD1: ExTRI2 (2 up, 0 down); PMID 26872335, 34607464
- LIF: ExTRI2; PMID 36857175
- PTGES: ExTRI2; PMID 35127252
- MELTF: ExTRI2; PMID 12781715
- IRF2: ExTRI2, TRRUST, NTNU Curated, DoRothEA_A (8 up, 1 down); PMID 9054665, 10321737, 7507207, 8106512, 22805863, 8704165
- GSDMD: ExTRI2 (3 up, 0 down); PMID 37316538, 36384204, 31840109
- IFNA14: CytReg; PMID 15699120
- AGTR2 (angiotensin II receptor type 2): ExTRI2, GEREDB (13 up, 1 down); PMID 20596758, 9115258, 10666420, 32514012, 19618605, 7650042, 11924718, 30082820
- SPI1: ExTRI2 (2 up, 0 down); PMID 21725055, 9593745
- OAS1: ExTRI2; PMID 34411225
- APOL1: ExTRI2; PMID 32671843, 25100047
- HLA-G: ExTRI2, HTRI, TRRUST, DoRothEA_A (5 up, 0 down); PMID 11087747, 12183445, 19758196, 11137213
- FOXA2: ExTRI2; PMID 7547510, 12388333
- TNFSF13B: ExTRI2, CytReg (6 up, 0 down); PMID 23271704, 37083495, 26590315
- CEACAM1: ExTRI2, HTRI, TRRUST, DoRothEA_A (8 up, 3 down); PMID 21050451, 24650050, 29720400, 31911850, 8910434
- CCL4: ExTRI2 (2 up, 0 down); PMID 32508531, 15381199
- GBP1: ExTRI2; PMID 12115600
- VCAM1: ExTRI2, TRRUST, NTNU Curated (26 up, 4 down); PMID 15265939, 22182512, 9625761, 34858081, 22874466, 18490752, 23934855, 28811527 and 16 more
- TG: ExTRI2 (2 up, 0 down); PMID 21757724
- LOX: ExTRI2 (2 up, 0 down); PMID 8625321, 14651778
- IL7 (interleukin 7): ExTRI2, CytReg (9 up, 2 down); PMID 15226432, 23554911, 27307561, 23787026, 33584648, 9164960
- TRADD: ExTRI2; PMID 28039298
- ODC1: ExTRI2 (2 up, 0 down); PMID 8034037, 10508275
- POLH: ExTRI2, TRRUST; PMID 22367195
- IL6: ExTRI2, CytReg (13 up, 3 down); PMID 7499267, 26206900, 24012417, 10630438, 31226272, 16410367, 28658674, 9394833 and 9 more
- RASSF5: ExTRI2 (2 up, 0 down); PMID 30643462
- CCL19: ExTRI2, CytReg, GEREDB, NTNU Curated (8 up, 0 down); PMID 17182562, 33424012
- IL1B: ExTRI2, CytReg (9 up, 0 down); PMID 26206900, 37316538, 26318672, 11359842, 26674566, 11854220
- NR0B2: ExTRI2; PMID 32321819
- IL27: ExTRI2, TRRUST, CytReg, GEREDB, DoRothEA_A (29 up, 0 down); PMID 17684041, 20083668, 17985330, 20435892, 17548596, 17227910, 24214980, 26900987 and 3 more
- UPP1: ExTRI2, NTNU Curated (2 up, 0 down); PMID 20544543
- CYBB: ExTRI2, HTRI, TRRUST, DoRothEA_A (8 up, 0 down); PMID 9593745, 11781315, 8798551, 11483597, 10570299
- IFI44L (interferon induced protein 44 like): ExTRI2; PMID 33159419
- TLR9: ExTRI2 (2 up, 0 down); PMID 16301648, 17059692
- IFNG: ExTRI2, TRRUST (27 up, 1 down); PMID 13678429, 20131404, 11180100, 11034406, 36989741, 10972849, 10415056, 15240709 and 15 more
- TRIM21: ExTRI2, NTNU Curated (3 up, 0 down); PMID 23975864
- ISYNA1: ExTRI2 (4 up, 0 down); PMID 26510961, 16483648, 14741697
- PSMB8: ExTRI2 (3 up, 0 down); PMID 15907481
- CD40: ExTRI2, TRRUST, DoRothEA_A (8 up, 0 down); PMID 18694960, 11781233, 12759449, 12426205, 19433065
- APOE: ExTRI2; PMID 31301160
- PYCARD: ExTRI2; PMID 31871426
- IFNL1: ExTRI2, CytReg, NTNU Curated (7 up, 0 down); PMID 17785777, 23405030, 22058416, 29619982
- B3GALT4: ExTRI2; PMID 36284313
- ACSL4: ExTRI2; PMID 37611494
- CASP1: ExTRI2, GEREDB (31 up, 1 down); PMID 11180100, 11948692, 7637809, 9931097, 32087218, 28564495, 16135520, 21257209 and 17 more
- IFNL3 (interferon lambda 3): CytReg (2 up, 0 down); PMID 17785777
- CD74: ExTRI2; PMID 37818353
- IL18BP: ExTRI2, GEREDB (6 up, 1 down); PMID 11180100, 21834067, 12482935, 15307168
- RNASEL: ExTRI2; PMID 31156620, 10446388
- PTGS2: ExTRI2, GEREDB (10 up, 1 down); PMID 12537697, 10859338, 25880742, 38194130, 26674566, 16025269, 14741697, 36498991
- CASP9 (caspase 9): ExTRI2, GEREDB (2 up, 0 down); PMID 19362089
- AXL: ExTRI2; PMID 31301160
- IRF9: ExTRI2 (2 up, 1 down); PMID 21056555, 7843405, 20137113, 11909852
- CASP7 (caspase 7): ExTRI2, TRRUST, DoRothEA_A (2 up, 0 down); PMID 10918594, 19642896, 12584735
- BCAR1: ExTRI2 (2 up, 0 down); PMID 11703094
- GATAD2B: ExTRI2; PMID 7897252
- CD14: ExTRI2; PMID 32617521
- IRF3: ExTRI2 (3 up, 1 down); PMID 32878885, 36307867
- SOCS2: ExTRI2, TRRUST, SIGNOR (4 up, 0 down); PMID 22291912
- SMN1: ExTRI2 (3 up, 0 down); PMID 11147573
- IL12RB1 (interleukin 12 receptor subunit beta 1): ExTRI2, GEREDB (4 up, 0 down); PMID 18059273, 11034406, 33419764
- PIGR: ExTRI2, TRRUST, NTNU Curated (3 up, 0 down); PMID 9973374, 27307561, 9182878
- XDH: ExTRI2; PMID 35154100
- SOX9: ExTRI2; PMID 36933274
- NCF1: ExTRI2 (2 up, 0 down); PMID 32617521
- HHLA2: ExTRI2; PMID 34536158
- RBCK1: ExTRI2; PMID 31714898
- ACE: ExTRI2; PMID 16799629
- SMN2: ExTRI2 (2 up, 0 down); PMID 11147573
- NLRP3: ExTRI2 (2 up, 0 down); PMID 29321274, 31871426
- MIR134: ExTRI2; PMID 32238141
- CAT: ExTRI2; PMID 7687628
- RSAD2: ExTRI2, NTNU Curated (8 up, 0 down); PMID 22547704, 20308629, 32983049, 25461762
- CTSS: ExTRI2, NTNU Curated (11 up, 0 down); PMID 11970993, 33754020, 29192143, 37002866, 22761382, 24940638
- TLR6: ExTRI2; PMID 17059692
- CMPK2: ExTRI2; PMID 30046112, 36930652
- FASLG: ExTRI2, TRRUST, NTNU Curated (5 up, 0 down); PMID 14563113, 10725705, 11801659
- ICAM1: ExTRI2 (2 up, 0 down); PMID 16410367, 36834715, 23085565
- IFI6: ExTRI2 (2 up, 0 down); PMID 33907823, 34399768
- TLR7: ExTRI2; PMID 17475848
- SELL: ExTRI2 (2 up, 0 down); PMID 19041738, 23133314
- BAK1: ExTRI2; PMID 20457620
- IFNB1: ExTRI2, TRRUST, CytReg, GEREDB, NTNU Curated, DoRothEA_A (75 up, 8 down); PMID 8021262, 17073600, 18575764, 22547704, 12077266, 10848607, 15494505, 17785777 and 68 more
- HLA-E: ExTRI2; PMID 11137213

Repressed targets (84):
- ABCB1 (ATP binding cassette subfamily B member 1): ExTRI2 (0 up, 5 down); PMID 31078735
- AKT1 (AKT serine/threonine kinase 1): ExTRI2, GEREDB (0 up, 3 down); PMID 18472010, 20957335
- ALDH1A1 (aldehyde dehydrogenase 1 family member A1): ExTRI2; PMID 21740303
- ANXA2 (annexin A2): ExTRI2; PMID 18084608
- AQP1 (aquaporin 1 (Colton blood group)): ExTRI2; PMID 25793528
- ARG1 (arginase 1): ExTRI2 (0 up, 2 down); PMID 31785814, 36498991
- ATG13 (autophagy related 13): ExTRI2; PMID 34313498
- BANF1 (barrier to autointegration nuclear assembly factor 1): ExTRI2 (0 up, 2 down); PMID 25658920, 26030759
- BAX (BCL2 associated X, apoptosis regulator): ExTRI2; PMID 20075864
- BCL2 (BCL2 apoptosis regulator): ExTRI2, TRRUST (2 up, 2 down); PMID 10918594, 11359801, 17363571, 20457620, 19362089
- BCL2L2 (BCL2 like 2): ExTRI2, GEREDB (0 up, 2 down); PMID 20457620
- BIRC2 (baculoviral IAP repeat containing 2): ExTRI2; PMID 26011589
- BIRC5 (baculoviral IAP repeat containing 5): GEREDB, NTNU Curated; PMID 15548708, 24220851
- BST2 (bone marrow stromal cell antigen 2): ExTRI2 (1 up, 1 down); PMID 31156620, 36456734, 22301143
- CCNB1 (cyclin B1): ExTRI2, TRRUST (0 up, 2 down); PMID 22200613
- CCND1 (cyclin D1): ExTRI2, NTNU Curated (0 up, 4 down); PMID 17409403, 21368870, 24119616, 7579440, 17363571, 21817116
- CCND3 (cyclin D3): ExTRI2; PMID 32087218
- CCNE1 (cyclin E1): TRRUST; PMID 22200613
- CDH1 (cadherin 1): ExTRI2; PMID 32404986
- CDK1 (cyclin dependent kinase 1): ExTRI2, TRRUST (0 up, 2 down); PMID 22200613
- CDK2 (cyclin dependent kinase 2): ExTRI2, TRRUST, GEREDB, DoRothEA_A (6 up, 13 down); PMID 22200613, 12732645, 24119616, 21368870, 16679314
- CDK4 (cyclin dependent kinase 4): ExTRI2, TRRUST (0 up, 3 down); PMID 22200613, 24119616
- CEACAM5 (CEA cell adhesion molecule 5): ExTRI2; PMID 29720400
- CEBPA (CCAAT enhancer binding protein alpha): ExTRI2; PMID 20137113
- CEBPB (CCAAT enhancer binding protein beta): ExTRI2; PMID 31965641
- CHEK1 (checkpoint kinase 1): ExTRI2 (0 up, 4 down); PMID 33772151
- COL1A1 (collagen type I alpha 1 chain): ExTRI2; PMID 10082137
- COL1A2 (collagen type I alpha 2 chain): ExTRI2, GEREDB (0 up, 2 down); PMID 17142024
- CREBBP (CREB binding lysine acetyltransferase): ExTRI2; PMID 10733899
- CTNNB1 (catenin beta 1): ExTRI2 (0 up, 4 down); PMID 33137133, 25301365
- DCC (DCC netrin 1 receptor): ExTRI2; PMID 29720400
- DNM1L (dynamin 1L): ExTRI2 (0 up, 4 down); PMID 32641998
- DST (dystonin): ExTRI2, TRRUST, SIGNOR, GEREDB, NTNU Curated, DoRothEA_A (0 up, 7 down); PMID 15560761
- E2F1 (E2F transcription factor 1): ExTRI2, TRRUST (0 up, 2 down); PMID 22200613
- FOXP3 (forkhead box P3): ExTRI2, TRRUST, IntAct, NTNU Curated, DoRothEA_A (0 up, 11 down); PMID 18641303, 21219575, 28113084
- GAS5 (growth arrest specific 5): ExTRI2; PMID 31337976
- GPX4 (glutathione peroxidase 4): ExTRI2 (0 up, 6 down); PMID 37517591, 36356714
- HLA-B (major histocompatibility complex, class I, B): ExTRI2; PMID 30558329
- IFI27 (interferon alpha inducible protein 27): ExTRI2 (1 up, 1 down); PMID 25497010, 11722583
- IFNL2 (interferon lambda 2): ExTRI2 (2 up, 1 down); PMID 31996071
- IGF1 (insulin like growth factor 1): ExTRI2; PMID 25592039
- IL10 (interleukin 10): ExTRI2, TRRUST, CytReg, DoRothEA_A (7 up, 6 down); PMID 12817009, 28166218, 10972849, 27176664, 31785814, 8543815
- IL23A (interleukin 23 subunit alpha): ExTRI2, CytReg (3 up, 3 down); PMID 21097874, 33077627, 20591185
- IL4 (interleukin 4): ExTRI2, CytReg, DoRothEA_A (5 up, 5 down); PMID 12479817, 25280793, 21200019
- IRF8 (interferon regulatory factor 8): ExTRI2 (1 up, 2 down); PMID 7526889, 21411754
- KL (klotho): ExTRI2 (0 up, 4 down); PMID 31965641
- KPNA2 (karyopherin subunit alpha 2): ExTRI2 (0 up, 5 down); PMID 31920336
- MAGT1 (magnesium transporter 1): ExTRI2; PMID 22200613
- MERTK (MER proto-oncogene, tyrosine kinase): ExTRI2; PMID 27577861
- METTL3 (methyltransferase 3, N6-adenosine-methyltransferase complex catalytic subunit): ExTRI2; PMID 32674051
- MIR17HG (miR-17-92a-1 cluster host gene): ExTRI2 (0 up, 5 down); PMID 31186404
- MKI67 (marker of proliferation Ki-67): NTNU Curated (0 up, 2 down); PMID 22890831
- MMP28 (matrix metallopeptidase 28): ExTRI2 (2 up, 1 down); PMID 22292067, 15972972
- MMP3 (matrix metallopeptidase 3): ExTRI2 (1 up, 1 down); PMID 24975507, 36933274
- MMP9 (matrix metallopeptidase 9): ExTRI2, TRRUST (1 up, 3 down); PMID 12105194, 38194130, 22805863
- MRC1 (mannose receptor C-type 1): ExTRI2; PMID 27176664
- MYB (MYB proto-oncogene, transcription factor): ExTRI2, TRRUST, GEREDB (0 up, 3 down); PMID 10739671
- MYCN (MYCN proto-oncogene, bHLH transcription factor): ExTRI2; PMID 32238141
- MYD88 (MYD88 innate immune signal transduction adaptor): ExTRI2 (1 up, 1 down); PMID 7567467, 32348788
- NOS3 (nitric oxide synthase 3): ExTRI2, GEREDB (0 up, 2 down); PMID 18472010
- NR3C1 (nuclear receptor subfamily 3 group C member 1): ExTRI2; PMID 17947510
- OGN (osteoglycin): ExTRI2, HTRI, TRRUST, GEREDB, NTNU Curated, DoRothEA_A (0 up, 3 down); PMID 12020827, 12835654
- PDGFD (platelet derived growth factor D): ExTRI2, NTNU Curated (0 up, 6 down); PMID 19843519, 20617571
- PFKFB3 (6-phosphofructo-2-kinase/fructose-2,6-biphosphatase 3): ExTRI2; PMID 36425763
- PPARGC1A (PPARG coactivator 1 alpha): ExTRI2 (0 up, 2 down); PMID 32938919
- PVT1 (Pvt1 oncogene): ExTRI2 (1 up, 2 down); PMID 33455104, 33277837
- RAD51 (RAD51 recombinase): ExTRI2 (0 up, 2 down); PMID 32368400
- SAMHD1 (SAM and HD domain containing deoxynucleoside triphosphate triphosphohydrolase 1): ExTRI2, GEREDB (2 up, 1 down); PMID 18546154, 32270872
- SDF2 (stromal cell derived factor 2): ExTRI2; PMID 15381199
- SELE (selectin E): ExTRI2 (1 up, 1 down); PMID 28658674, 12115600
- SERPINB6 (serpin family B member 6): ExTRI2, GEREDB (1 up, 1 down); PMID 10477397
- SLC7A11 (solute carrier family 7 member 11): ExTRI2 (0 up, 2 down); PMID 37441987
- SLPI (secretory leukocyte peptidase inhibitor): ExTRI2, TRRUST, NTNU Curated (0 up, 4 down); PMID 10498899
- SP5 (Sp5 transcription factor): ExTRI2; PMID 37098476
- SPP1 (secreted phosphoprotein 1): ExTRI2 (2 up, 1 down); PMID 25208103, 19429811
- STXBP6 (syntaxin binding protein 6): ExTRI2; PMID 32700091
- SUCNR1 (succinate receptor 1): ExTRI2; PMID 36035205
- TAC1 (tachykinin precursor 1): ExTRI2 (1 up, 1 down); PMID 21685692
- TERT (telomerase reverse transcriptase): ExTRI2, GEREDB (0 up, 4 down); PMID 12545159, 15710386
- TLR4 (toll like receptor 4): ExTRI2; PMID 18084608
- TRAF2 (TNF receptor associated factor 2): ExTRI2; PMID 26011589
- VEGFA (vascular endothelial growth factor A): ExTRI2; PMID 32238141
- XIST (X inactive specific transcript): ExTRI2; PMID 36800052
- ZEB1 (zinc finger E-box binding homeobox 1): ExTRI2; PMID 31113461

Targets with no sign in the literature, given a positive sign by the database's default rules (45):
- SRC (SRC proto-oncogene, non-receptor tyrosine kinase): ExTRI2; PMID 25301365
- OAS2 (2'-5'-oligoadenylate synthetase 2): ExTRI2; PMID 31156620, 35972291, 16636311
- RPLP1 (ribosomal protein lateral stalk subunit P1): ExTRI2; PMID 31996071
- FSTL1 (follistatin like 1): ExTRI2; PMID 35572839
- OXER1 (oxoeicosanoid receptor 1): ExTRI2; PMID 30707908
- UPK2 (uroplakin 2): ExTRI2; PMID 18688264
- TWIST1 (twist family bHLH transcription factor 1): ExTRI2; PMID 28098858
- GSK3B (glycogen synthase kinase 3 beta): ExTRI2; PMID 25301365
- WTAP (WT1 associated protein): ExTRI2; PMID 27430156
- BCL2L14 (BCL2 like 14): ExTRI2; PMID 16987558
- PARP1 (poly(ADP-ribose) polymerase 1): NTNU Curated; PMID 19303024
- BLMH (bleomycin hydrolase): HTRI; PMID 21190945
- GLI3 (GLI family zinc finger 3): ExTRI2; PMID 27865915
- TNFRSF14 (TNF receptor superfamily member 14): ExTRI2; PMID 24493010
- PAGR1 (PAXIP1 associated glutamate rich protein 1): ExTRI2; PMID 10764778
- CTH (cystathionine gamma-lyase): ExTRI2; PMID 27865915
- FPR1 (formyl peptide receptor 1): ExTRI2; PMID 22174875
- DDX60 (DExD/H-box helicase 60): ExTRI2; PMID 35972291
- IL5 (interleukin 5): DoRothEA_A
- CTLA4 (cytotoxic T-lymphocyte associated protein 4): ExTRI2; PMID 33291616
- JAK2 (Janus kinase 2): ExTRI2; PMID 28977839
- IGHE (immunoglobulin heavy constant epsilon): ExTRI2; PMID 18079498
- IGHD (immunoglobulin heavy constant delta): ExTRI2; PMID 1988951
- AR (androgen receptor): ExTRI2; PMID 33556340
- CD83 (CD83 molecule): ExTRI2; PMID 23339870
- TLR2 (toll like receptor 2): ExTRI2; PMID 31156620
- TDO2 (tryptophan 2,3-dioxygenase): ExTRI2; PMID 19632204
- DNMT3A (DNA methyltransferase 3 alpha): ExTRI2; PMID 25758951
- NPPB (natriuretic peptide B): ExTRI2; PMID 37339722
- BIRC3 (baculoviral IAP repeat containing 3): ExTRI2; PMID 10751398
- PIK3CG (phosphatidylinositol-4,5-bisphosphate 3-kinase catalytic subunit gamma): ExTRI2; PMID 19430959
- SNAI2 (snail family transcriptional repressor 2): ExTRI2; PMID 28098858
- PBX4 (PBX homeobox 4): ExTRI2; PMID 35261789
- PCNA (proliferating cell nuclear antigen): ExTRI2; PMID 24119616
- CST7 (cystatin F): ExTRI2; PMID 18705699
- GBP5 (guanylate binding protein 5): GOA; PMID 25774715
- DHRS3 (dehydrogenase/reductase 3): ExTRI2; PMID 37951921
- SNAI1 (snail family transcriptional repressor 1): ExTRI2; PMID 28098858
- UPK3A (uroplakin 3A): ExTRI2; PMID 18688264
- SLC26A6 (solute carrier family 26 member 6): ExTRI2, GEREDB, NTNU Curated; PMID 19940027, 18655181
- MIR203A (microRNA 203a): ExTRI2; PMID 25658920, 26030759
- VIPR1 (vasoactive intestinal peptide receptor 1): ExTRI2; PMID 7708752
- IVL (involucrin): ExTRI2; PMID 33963188
- UPK1A (uroplakin 1A): ExTRI2; PMID 18688264
- CTSK (cathepsin K): ExTRI2; PMID 18705699
